Target: ASPSCR1
Organism: Homo sapiens
Identifier: Q9BZE9
Protein name: Tether containing UBX domain for GLUT4

Regulation collected from pathway and interaction resources:
1. Binding partners, no direction known: VCP [HINT, HuRI, IntAct, Lit-BM-17; PMID 18775313, 22207755, 25078495, 26496610, 27762274, 29997244, 33961781, 35271311, 36656859, 21900206, 25416956, 31515488, 32296183, 32814053, 22350894, 23383273, 23443559, 26389662]

Intercellular roles and location: intracellular